MNXR199082: (3R)-3-hydroxyacyl-[acyl-carrier-protein]:UDP-2-acetamido-3-amino-2,3-dideoxy-alpha-D-glucopyranose 3-N-[(3R)-hydroxyacyl]transferase

Reaction: UDP-2-acetamido-3-amino-2,3-dideoxy-alpha-D-glucopyranose (MNXM1132917) + (3R)-3-Hydroxyacyl-[acyl-carrier protein] (MNXM738486) = UDP-2-acetamido-2,3-dideoxy-3-{[(3R)-3-hydroxyacyl]amino}-alpha-D-glucopyranose (MNXM1562502) + Acyl-carrier protein (MNXM740694)
Not balanced or not checked.
Compounds:
- UDP-2-acetamido-3-amino-2,3-dideoxy-alpha-D-glucopyranose (MNXM1132917; chebi:184123), C17H27N4O16P2, charge -1, SMILES CC(=O)N[C@H]1[C@@H](OP(=O)([O-])OP(=O)([O-])OC[C@H]2O[C@@H](N3C=CC(=O)NC3=O)[C@H](O)[C@@H]2O)O[C@H](CO)[C@@H](O)[C@@H]1[NH3+]
- (3R)-3-Hydroxyacyl-[acyl-carrier protein] (MNXM738486; keggC:C01271), C3H4O2S*2, charge 0, SMILES [*]SC(=O)C[C@@H]([*])O
- UDP-2-acetamido-2,3-dideoxy-3-{[(3R)-3-hydroxyacyl]amino}-alpha-D-glucopyranose (MNXM1562502; keggC:C22428), C20H31N4O18P2*, charge 0, SMILES [*][C@@H](O)CC(=O)N[C@H]1[C@H](O)[C@@H](CO)O[C@H](OP(=O)(O)OP(=O)(O)OC[C@H]2O[C@@H](N3C=CC(=O)NC3=O)[C@H](O)[C@@H]2O)[C@@H]1NC(C)=O
- Acyl-carrier protein (MNXM740694; keggC:C00229), H4S*, charge 0, SMILES [H]S[*]([H])([H])[H]
EC numbers: 2.3.1.305 (acyl-[acyl-carrier protein]--UDP-2-acetamido-3-amino-2,3-dideoxy-alpha-D-glucopyranose N-acyltransferase)

The same reaction in each source database:
- KEGG R12931 ((3R)-3-hydroxyacyl-[acyl-carrier-protein]:UDP-2-acetamido-3-amino-2,3-dideoxy-alpha-D-glucopyranose 3-N-[(3R)-hydroxyacyl]transferase): (3R)-3-Hydroxyacyl-[acyl-carrier protein] + UDP-2-acetamido-3-amino-2,3-dideoxy-alpha-D-glucopyranose <=> Acyl-carrier protein + UDP-2-acetamido-2,3-dideoxy-3-{[(3R)-3-hydroxyacyl]amino}-alpha-D-glucopyranose
